Reaction: a 2-lysophosphatidylcholine (MNXM1108004) + a fatty acid (MNXM739618) = a phosphatidylcholine (MNXM726688) + H2O (WATER)
Not balanced or not checked.
Compounds:
- a 2-lysophosphatidylcholine (MNXM1108004; metacycM:2-Lysophosphatidylcholines), C9H19NO7P*, charge 0, SMILES [*]C(=O)OC[C@@H](O)COP(=O)([O-])OCC[N+](C)(C)C
- a fatty acid (MNXM739618; metacycM:Fatty-Acids), CO2*, charge -1, SMILES [*]C(=O)[O-]
- a phosphatidylcholine (MNXM726688; metacycM:PHOSPHATIDYLCHOLINE), C10H19NO8P*2, charge 1, SMILES [*]C(=O)OC[C@H](COP(=O)(O)OCC[N+](C)(C)C)OC([*])=O
- H2O (WATER; mnx:WATER), H2O, charge 0, SMILES [H]O[H]

The same reaction in each source database:
- MetaCyc: a phosphatidylcholine + H2O => a 2-lysophosphatidylcholine + a fatty acid + H+

Names: phospholipase A2
EC numbers: 3.1.1.4 (phospholipase A2)
Source identifiers: MetaCyc PHOSPHOLIPASE-A2-RXN
MetaNetX MNXR116134
